Complex: Cohesin complex, incomplete (Smc1b, Ss18I1)
Species: Mus musculus
Database: CORUM
Description: Cohesin-complex proteins ensure that sister chomatids remain paired during meiosis.
Synonyms: Cohesin complex, incomplete (Smc1b, Crest)
Functions: M phase; mitotic nuclear division; chromosome segregation; DNA binding; chromosome organization; chromosome
Purification: anti bait coimmunoprecipitation
Reference: PMID 15870106

Subunits (2):
- Smc1b (structural maintenance of chromosomes 1B): Structural maintenance of chromosomes protein 1B
- Ss18l1 (SS18, nBAF chromatin remodeling complex subunit like 1): Calcium-responsive transactivator
